RAB11FIP2: pathway-derived functional interactions
Reactome functional interaction network. Organism: Homo sapiens.

RAB11FIP2 acts on [catalysis] AQP2.
RAB11FIP2 is functionally linked, without direction, to [same complex] MYO5B, RAB11A.